MNXR193214: reaction in the MetaNetX namespace

Reaction: CuII-phytate (MNXM1132370) + a CoxF protein (MNXM1136118) + H2O (WATER) = [CoxF]-bound-Cu2 (MNXM1136119) + myo-Inositol pentakisphosphate (MNXM62744) + phosphate (MNXM9)
Not balanced or not checked.
Compounds:
- CuII-phytate (MNXM1132370; metacycM:CPD-23451), C6H6CuO24P6, charge -10, SMILES O=P([O-])([O-])O[C@@H]1[C@@H](OP(=O)([O-])[O-])[C@@H](OP(=O)([O-])[O-])[C@@H](OP(=O)([O-])O[Cu+])[C@H](OP(=O)([O-])[O-])[C@H]1OP(=O)([O-])[O-]
- a CoxF protein (MNXM1136118; metacycM:CoxF)
- H2O (WATER; mnx:WATER), H2O, charge 0, SMILES [H]O[H]
- [CoxF]-bound-Cu2 (MNXM1136119; metacycM:CoxF-Cu+2)
- myo-Inositol pentakisphosphate (MNXM62744; keggC:C15991), C6H17O21P5, charge 0, SMILES O=P(O)(O)OC1C(O)C(OP(=O)(O)O)C(OP(=O)(O)O)C(OP(=O)(O)O)C1OP(=O)(O)O
- phosphate (MNXM9; chebi:43474), HO4P, charge -2, SMILES [H]OP(=O)([O-])[O-]

The same reaction in each source database:
- MetaCyc RXN-21552: CuII-phytate + a CoxF protein + H2O => [CoxF]-bound-Cu2+ + a D myo-inositol penta kis phosphate + phosphate
